# DSTN (destrin, actin depolymerizing factor)

Organism: Homo sapiens
Source: PhosphoSitePlus regulatory sites

Modified sites with a known effect (1):
- S3 phosphorylation: _____MAsGVQVADE | process: cytoskeletal reorganization; cell adhesion, altered | PMID 11171090

Protein type: Actin-binding; Motility/polarity/chemotaxis
UniProt: P60981
